# hydrogenase-4 component G
KEGG ortholog K12142
Symbol: hyfG
EC: 1.-.-.-

[Functional classification]
* KEGG Orthology (KO) > Not Included in Pathway or Brite > Unclassified: metabolism > Enzymes with EC numbers

[Genes in model organisms]
* Escherichia coli K-12 MG1655: hyfG

[Cross-references]
* COG: COG1143
* TC: 3.D.1.9.1

[References]
* Andrews SC et al. A 12-cistron Escherichia coli operon (hyf) encoding a putative proton-translocating formate hydrogenlyase system. Microbiology 143 ( Pt 11):3633-47 (1997) PMID:9387241
